N-Acetyl-beta-D-galactosamine (cpd03019) in ModelSEED biochemistry

formula C8H15NO6, charge 0, mass 221.0; SMILES CC(=O)N[C@@H]1[C@@H](O)[C@@H](O)[C@@H](CO)O[C@H]1O; InChIKey OVRNDRQMDRJTHS-JAJWTYFOSA-N

Synonyms: 2-acetamido-2-deoxy-beta-D-galactopyranose; 2-acetamido-2-deoxy-beta-D-galactopyranoside; WURCS=2.0/1,1,0/[a2112h-1b_1-5_2*NCC/3=O]/1/; bGalNAc; beta-GalNAc

KEGG C05021; MetaCyc CPD-12557; ChEBI 28497

Formed in:
- H2O + GA2 <=> LacCer + N-Acetyl-beta-D-galactosamine (rxn15406, EC 3.2.1.52)
- H2O + GM2 <=> N-Acetyl-beta-D-galactosamine + GM3 (rxn15478, EC 3.2.1.52)
- H2O [inside] + ATP [inside] + N-Acetyl-beta-D-galactosamine [outside] => ADP [inside] + Phosphate [inside] + H+ [inside] + N-Acetyl-beta-D-galactosamine [inside] (rxn18400, EC 3.6.3.17)
- H2O + N-ACETYL-D-GALACTOSALAMINYL-R <=> N-Acetyl-beta-D-galactosamine + Glycans (rxn21998, EC 3.2.1.52)
- H2O + 4-Deoxy-beta-D-gluc-4-enuronosyl-(1,3)-N-acetyl-D-galactosamine <=> N-Acetyl-beta-D-galactosamine + 5-keto-4-deoxyuronate (rxn22505, EC 3.2.1.179)
- N-Acetyl-beta-D-galactosamine [outside] <=> N-Acetyl-beta-D-galactosamine [inside] (rxn28575)
- Chondroitin-sulfates <=> Sulfate + Glucuronate + N-Acetyl-beta-D-galactosamine (rxn41604)
- Dermatan-Sulfate <=> Sulfate + N-Acetyl-beta-D-galactosamine + IdoA (rxn42545)
- H2O + beta-D-4-deoxy-Delta(4)-GlcpA-(1->3)-beta-D-GalpNAc <=> N-Acetyl-beta-D-galactosamine + 5-keto-4-deoxyuronate (rxn50015)
- H2O + 3-(4-deoxy-beta-D-gluc-4-enuronosyl)-2-O-sulfate-N-acetyl-D-galactosamine <=> N-Acetyl-beta-D-galactosamine + 5-dehydro-4-deoxy-2-O-sulfo-D-glucuronate (rxn50016)
- H2O + 3-(4-Deoxy-beta-D-gluc-4-enuronosyl)-N-acetyl-D-glucosamine <=> N-Acetyl-beta-D-galactosamine + 5-keto-4-deoxyuronate (rxn50017)
- H2O + ganglioside GM2 <=> N-Acetyl-beta-D-galactosamine + ganglioside GM3 (rxn52536)
- H2O + globoside Gb4Cer <=> N-Acetyl-beta-D-galactosamine + globoside Gb3Cer (rxn52542)
- H2O + N-acetyl-beta-D-galactosaminyl-(1->4)-beta-D-3-sulfogalactosyl-(1->4)-beta-D-glucosyl-(1<->1')-ceramide <=> N-Acetyl-beta-D-galactosamine + a beta-D-3-sulfogalactosyl-(1->4)-beta-D-glucosyl-(1<->1')-ceramide (rxn52588)
- H2O + N-acetyl-beta-D-galactosaminyl-(1->4)-beta-D-galactosyl-(1->4)-beta-D-glucosyl-(1<->1')-ceramide <=> N-Acetyl-beta-D-galactosamine + beta-D-galactosyl-(1->4)-beta-D-glucosyl-(1<->1)-ceramide (rxn52625)
Consumed in:
- Globoside + N-Acetyl-beta-D-galactosamine <=> H2O + Forssman hapten (rxn15450, EC 3.2.1.49)
- Trihexosylceramide + N-Acetyl-beta-D-galactosamine <=> H2O + Globoside (rxn15451, EC 3.2.1.52)
- N-Acetyl-beta-D-galactosamine + Protein N-pros-phosphohistidine <=> N-Acetyl-D-galactosamine 6-phosphate + Protein histidine (rxn15728, EC 2.7.1.69)
- ATP + N-Acetyl-beta-D-galactosamine <=> ADP + H+ + N-Acetyl-D-galactosamine 1-phosphate (rxn15881, EC 2.7.1.157)